Type: synthetic organic, approved drug

Targets:
1. TAS2R40 [TAS2R40] (agonist; human; Threshold=30 μM; PMID 20022913)
2. Plasmodium falciparum hydroxymethyldihydropterin pyrophosphokinase-dihydropteroate synthase (inhibitor, inhibition; pKi 5.2; plasmodium falciparum; PMID 2024960)

Ligand: dapsone